# WD repeat-containing protein 81
KEGG ortholog K17601
Symbol: WDR81

[Diseases]
Cerebellar ataxia, mental retardation (MR), and dysequilibrium syndrome (CAMRQ) (H01204)
Congenital hydrocephalus (H01677)

[Functional classification]
KEGG Orthology (KO) > Brite Hierarchies > Protein families: metabolism > Protein phosphatases and associated proteins
Protein phosphatases and associated proteins > Protein serine/threonine phosphatases > Phosphoprotein phosphatases (PPPs) > Protein phosphatase-1 > PP1-interacting proteins (PIPs)

[Genes in model organisms]
Homo sapiens (human): WDR81
Mus musculus (house mouse): Wdr81
Drosophila melanogaster (fruit fly): Wdr81
Caenorhabditis elegans (nematode): sorf-2
Arabidopsis thaliana (thale cress): AT5G18525
Rattus norvegicus (rat): Wdr81
Danio rerio (zebrafish): wdr81
Oryza sativa japonica (Japanese rice): 4326972

[References]
Gulsuner S et al. Homozygosity mapping and targeted genomic sequencing reveal the gene responsible for cerebellar hypoplasia and quadrupedal locomotion in a consanguineous kindred. Genome Res 21:1995-2003 (2011) doi:10.1101/gr.126110.111
